Organism: Homo sapiens

Steps in order:

Step 1: RHOH binds GTP
RHOH is an atypical RHO GTPase that constitutively binds to GTP. RHOH has impaired GTPase activity and does not hydrolyze GTP (Li et al. 2002).
Inputs: GTP [cytosol] + RHOH [plasma membrane]
Outputs: RHOH:GTP [plasma membrane]
Where:
  RHOH:GTP = complex of GTP, RHOH
PMID: 11809807
Next: step 3, step 2

Step 2: RHOH binds effectors at the plasma membrane
RHOH plays an important role in development of T lymphocytes and binds to several kinases involved in T lymphocyte activation, including:
ZAP70 (Gu et al. 2006, Chae et al. 2010, Wang et al. 2011)
LCK (Chae et al. 2010, Wang et al. 2011)
CSK (Wang et al. 2010).
Additional RHOH interactors include:
PAK1 (Wang et al. 2010; Tajadura Ortega et al. 2018)
PAK2 (Tajadura Ortega et al. 2018)
PAK4 (Tajadura Ortega et al. 2018)
PAK5 (Wu and Frost 2006; Tajadura Ortega et al. 2018)
PAK6 (Tajadura Ortega et al. 2018)
The following RHOH interactors have only been reported in a high throughput screen by Bagci et al. 2020, and are therefore annotated as candidate RHOH effectors:
CAV1 (Bagci et al. 2020).
DBN1 (Bagci et al. 2020)
DBT (Bagci et al. 2020)
FAM91A1 (Bagci et al. 2020)
JUP (Bagci et al. 2020)
LAMTOR1 (Bagci et al. 2020)
MTR (Bagci et al. 2020)
NIPSNAP2 (Bagci et al. 2020)
NSFL1C (Bagci et al. 2020)
OSBPL11 (Bagci et al. 2020)
RAB7A (Bagci et al. 2020)
RALGAPA1 (Bagci et al. 2020)
ROCK1 (Bagci et al. 2020)
ROCK2 (Bagci et al. 2020)
SLC1A5 (Bagci et al. 2020)
SLC4A7 (Bagci et al. 2020)
STOM (Bagci et al. 2020)
TFRC (Bagci et al. 2020)
TMEM59 (Bagci et al. 2020)
TUBA1B (Bagci et al. 2020)
UACA (Bagci et al. 2020)
VAMP3 (Bagci et al. 2020)
VANGL1 (Bagci et al. 2020)
VCP (Bagci et al. 2020)
WDR11 (Bagci et al. 2020)
Inputs: RHOH effectors [cytosol] + RHOH:GTP [plasma membrane]
Outputs: RHOH:GTP:RHOH effectors [plasma membrane]
Where:
  RHOH effectors = any of ZAP70, CSK, LCK, PAK1 dimer, PAK2 dimer, PAK4, PAK5, PAK6, CAV1, DBN1, DBT, FAM91A1, JUP, LAMTOR1, MTR, NIPSNAP2, NSFL1C, OSBPL11, RAB7A(1-207), RALGAPA1, Rock1, ROCK2, SLC1A5, SLC4A7, STOM, TFRC(1-760), TMEM59, TUBA1B, UACA, VAMP3, VANGL1, VCP, WDR11
  PAK1 dimer = complex of 2 PAK1
  PAK2 dimer = complex of 2 PAK2
  RHOH:GTP:RHOH effectors = complex of RHOH effectors, RHOH:GTP
PMID: 17028588, 31871319, 20184954, 20851766, 29510700, 17064668

Step 3: GDIs bind RHOH
While RHOH is constitutively bound to GTP and not found in the GDP bound state, GDP dissociation inhibitors (GDIs), still interact with RHOH. GDIalpha, GDIbeta and GDIgamma bind to RHOH and presumably affect its translocation to the site of activity by sequestering it in the cytosol (Li et al. 2002). Binding of RHOH to RHO GDIs has been reported as weak (Fauré and Dagher 2001).
Inputs: ARHGDIA,ARHGDIB,ARHGDIG [cytosol] + RHOH:GTP [plasma membrane]
Outputs: RHOH:GTP:RHOH GDIs [cytosol]
Where:
  ARHGDIA,ARHGDIB,ARHGDIG = any of ARHGDIA, ARHGDIB, ARHGDIG
  RHOH:GTP:RHOH GDIs = complex of ARHGDIA,ARHGDIB,ARHGDIG, RHOH:GTP
PMID: 11809807, 11368848

Members (37): ARHGDIA, ARHGDIB, ARHGDIG, CAV1, CSK, DBN1, DBT, FAM91A1, JUP, LAMTOR1, LCK, MTR, NIPSNAP2, NSFL1C, OSBPL11, PAK1, PAK2, PAK4, PAK5, PAK6, RAB7A, RALGAPA1, RHOH, ROCK1, ROCK2, SLC1A5, SLC4A7, STOM, TFRC, TMEM59, TUBA1B, UACA, VAMP3, VANGL1, VCP, WDR11, ZAP70

These steps make up the pathway: RHOH GTPase cycle
Reactome R-HSA-9013407

Parent pathway: RHO GTPase cycle

RHOH is constitutively bound to GTP and does not require a guanine nucleotide exchange factor (GEF) for activation (Li et al. 2002). RHOH does not possess a GTPase activity (Li et al. 2002), but has been reported to bind to a small number of GTPase activator proteins (GAPs) (Bagci et al. 2020), which possibly function as RHOH effectors. While RHOH is not found in the GDP bound state, GDP dissociation inhibitors (GDIs), still interact with RHOH, presumably affecting its translocation to the site of activity by sequestering it in the cytosol (Li et al. 2002). Similar to RAC2, RHOH expression is also restricted to hematopoietic cells. RHOH function is required for T cell development and RHOH activity is regulated by posttranslational modifications downstream of activated T cell receptor (TCR). Following TCR activation, RhoH is degraded in lysosomes (Schmidt-Mende et al. 2010). In blood neutrophils from patients suffering from cystic fibrosis or eosinophils from patients with hypereosinophilic syndromes, an upregulation of RhoH expression has been found (Daryadel et al., 2009; Stoeckle et al., 2016). RHOH is subject to mutations and translocations in lymphoma (Suzuki and Oda 2008; Troeger and Williams 2013). Mutations in RHOH are associated with abnormal susceptibility to human beta-papillomavirus (beta-HPV) skin infections, which leads to epidermodysplasia verruciformis, a condition characterized by persistent flat warts or beta-HPV associated skin lesions (Przybyszewska et al. 2017).
PMID: 31871319, 11809807, 28196644, 27740624, 23850828, 18311041, 19950172, 19414807